Organism: Shigella flexneri

Sub-pathway: CTP from cytidine
Step 1 of 3: Uridine kinase, gene udk (SF2130), UniProt P0A8F7, EC 2.7.1.48
  uridine + ATP = UMP + ADP + H(+) [RHEA:16825]
  cytidine + ATP = CMP + ADP + H(+) [RHEA:24674]
  Location: Cytoplasm

Pathway: CTP biosynthesis via salvage pathway (pyrimidine metabolism) in Shigella flexneri.
